Reaction: 2 H(+) + 2 L-glutamate = Glu-Glu + H2O
Mass and charge balanced.

The same reaction in each source database:
- MetaCyc: L-glutamyl-L-glutamate + H2O => 2 L-glutamate
- ModelSEED: H2O + Glu-Glu = 2 L-Glutamate

Names: Glu-Glu dipeptidase; 3.4.13.7-RXN.c; alpha-glutamyl-glutamate dipeptidase; glutamylglutamic arylamidase
EC numbers: 3.4.13.7 (Glu-Glu dipeptidase)
Source identifiers: MetaCyc 3.4.13.7-RXN, ModelSEED rxn18043
MetaNetX MNXR143759
